Formaldehyde assimilation via RuMP pathway in Bacillus subtilis (strain 168)

Class: One-carbon metabolism

Sub-pathway: D-fructose 6-phosphate from D-ribulose 5-phosphate and formaldehyde
Step 1 of 2: 3-hexulose-6-phosphate synthase, gene hxlA (BSU03460), UniProt P42405, EC 4.1.2.43
  D-ribulose 5-phosphate + formaldehyde = D-arabino-hex-3-ulose 6-phosphate [RHEA:25201]
  Function: Catalyzes the condensation of ribulose 5-phosphate with formaldehyde to form 3-hexulose 6-phosphate. Together with HxlB, may act as a formaldehyde detoxification system.
Step 2 of 2: 3-hexulose-6-phosphate isomerase, gene hxlB (BSU03450), UniProt P42404, EC 5.3.1.27
  D-arabino-hex-3-ulose 6-phosphate = beta-D-fructose 6-phosphate [RHEA:25900]
  Function: Catalyzes the isomerization between 3-hexulose 6-phosphate and fructose 6-phosphate. Together with HxlA, may act as a formaldehyde detoxification system.
